Methionine import ATP-binding protein MetN (gene METN, UniProt Q8G5P8, HMDBP13327)

Organism: Bifidobacterium longum NCC2705
EC: 7.4.2.11
Specific function: Part of the ABC transporter complex MetNIQ involved in methionine import. Responsible for energy coupling to the transport system.
Domains: ABC_tran (PF00005), NIL (PF09383)

Pathways
ABC transporters (map02010)

Gene Ontology
Cellular component: plasma membrane
Molecular function: ATP binding; ABC-type D-methionine transporter activity

References
PMID 12381787